CCDC126 (Homo sapiens): relations recorded in Comparative Toxicogenomics Database
Gene-to-gene relations here were derived automatically, often by joining two papers through a shared chemical. They need not mean that one gene acts on the other.

CCDC126 has its expression controlled by NOG [PMID 27188386].
CCDC126 is affected by (-)-epigallocatechin 3-gallate [PMID 22079256]; 4,4'-sulfonyldiphenol [PMID 31601247]; Copper [PMID 20971185]; all-trans-retinoic acid [PMID 23724009]; benzo[a]pyrene [PMID 27901495]; benzo[a]pyrene diol epoxide I [PMID 20382639]; butanal [PMID 26079696]; dicrotophos [PMID 28302478]; dioxygen [PMID 24236059]; dorsomorphin [PMID 27188386]; doxorubicin [PMID 29803840]; fulvestrant [PMID 31601247]; hydrogen peroxide [PMID 18951874]; malathion [PMID 37047231]; phenylmercury acetate [PMID 26272509, 27188386]; potassium chromate [PMID 22079256]; quercetin [PMID 21632981]; thimerosal [PMID 27188386]; trichostatin A [PMID 28542535]; urethane [PMID 28818685]; valproic acid [PMID 24935251, 29154799].